Organism: Homo sapiens

Regulation collected from pathway and interaction resources:
1. MAPKAPK5 (MAP kinase-activated protein kinase 5) acts on [this gene product] [PhosphoSite, RLIMS-P, iPTMnet; PMID 22649572]
2. Phosphorylation at Ser163 by MAPKAPK5 [PhosphoSite]
3. Phosphorylation at Ser192 by MAPKAPK5 [PhosphoSite]
4. Binding partners, no direction known: CDK14 [HPRD, Lit-BM-17; PMID 12098780]; SEPTIN2 [HINT, IntAct, SPIKE; PMID 17353931, 32910969, 33961781, 35271311, 17145710]; SEPTIN4 [HINT, HPRD; PMID 15116257, 15214843]; SEPTIN5 [BioGRID, HINT, HPRD, IntAct, Lit-BM-17, SPIKE; PMID 12909369, 12023038, 15214843, 16767699, 35271311, 15116257, 17145710]; SEPTIN7 [HINT, IntAct; PMID 33961781, 35271311, 30021884]

Intercellular roles and location: intracellular

Target: SEPTIN8
Identifier: Q92599
Protein name: Septin-8